# 2-Fluorocyclohexadiene-cis,cis-1,2-diol-1-carboxylate
KEGG compound C16482

Properties
Formula: C7H7FO4
Exact mass: 174.0328
Mol weight: 174.13

Reactions
2-Fluorobenzoate + NADH + H+ + Oxygen <=> 2-Fluorocyclohexadiene-cis,cis-1,2-diol-1-carboxylate + NAD+ (R08100, EC 1.14.12.10)
2-Fluorocyclohexadiene-cis,cis-1,2-diol-1-carboxylate <=> Catechol (R08122, EC 1.3.1.-)

Pathways
Fluorobenzoate degradation (map00364)
Metabolic pathways (map01100)
Microbial metabolism in diverse environments (map01120)

Cross-references
PubChem: 47205778
NIKKAJI: J2.802.704D
